Reaction: alpha-maltohexaose (MNXM1093344) + D-glucose (MNXM1364061) = alpha-maltoheptaose (MNXM1104130) + H2O (WATER)
Mass and charge balanced.
Compounds:
- alpha-maltohexaose (MNXM1093344; chebi:61953), C36H62O31, charge 0, SMILES OC[C@H]1O[C@H](O[C@H]2[C@H](O)[C@@H](O)[C@@H](O[C@H]3[C@H](O)[C@@H](O)[C@@H](O[C@H]4[C@H](O)[C@@H](O)[C@@H](O[C@H]5[C@H](O)[C@@H](O)[C@@H](O[C@H]6[C@H](O)[C@@H](O)[C@@H](O)O[C@@H]6CO)O[C@@H]5CO)O[C@@H]4CO)O[C@@H]3CO)O[C@@H]2CO)[C@H](O)[C@@H](O)[C@@H]1O
- D-glucose (MNXM1364061; chebi:4167), C6H12O6, charge 0, SMILES OC[C@H]1OC(O)[C@H](O)[C@@H](O)[C@@H]1O
- alpha-maltoheptaose (MNXM1104130; chebi:61954), C42H72O36, charge 0, SMILES OC[C@H]1O[C@H](O[C@H]2[C@H](O)[C@@H](O)[C@@H](O[C@H]3[C@H](O)[C@@H](O)[C@@H](O[C@H]4[C@H](O)[C@@H](O)[C@@H](O[C@H]5[C@H](O)[C@@H](O)[C@@H](O[C@H]6[C@H](O)[C@@H](O)[C@@H](O[C@H]7[C@H](O)[C@@H](O)[C@@H](O)O[C@@H]7CO)O[C@@H]6CO)O[C@@H]5CO)O[C@@H]4CO)O[C@@H]3CO)O[C@@H]2CO)[C@H](O)[C@@H](O)[C@@H]1O
- H2O (WATER; mnx:WATER), H2O, charge 0, SMILES [H]O[H]

The same reaction in each source database:
- BiGG: D-Glucose + Maltohexaose = H2O H2O + Maltoheptaose
- MetaCyc: maltoheptaose + H2O => maltohexaose + D-glucopyranose
- ModelSEED: H2O + Maltoheptaose = D-Glucose + Maltohexaose
- ModelSEED: H2O + Celloheptaose = D-Glucose + Maltohexaose
- VMH: Water + maltoheptaose => D-glucose + Maltohexaose

Names: Maltodextrin glucosidase (maltoheptaose); Alpha-Amylase; MLTG5; alpha-glucosidase
EC numbers: 3.2.1.20 (alpha-glucosidase)
Source identifiers: BiGG MLTG5, BiGG RE0944E, MetaCyc RXN-14283, ModelSEED rxn08936, ModelSEED rxn41233, VMH MLTG5, VMH RE0944E
MetaNetX MNXR145626
